Pathway: siroheme biosynthesis
Organism: Aeromonas hydrophila subsp. hydrophila (strain ATCC 7966 / DSM 30187 / BCRC 13018 / CCUG 14551 / JCM 1027 / KCTC 2358 / NCIMB 9240 / NCTC 8049)

Class: Porphyrin-containing compound metabolism

Sub-pathway: precorrin-2 from uroporphyrinogen III
Step 1 of 1: Siroheme synthase 1, gene cysG1 (AHA_2578), UniProt A0KLD7, EC 2.1.1.107, 1.3.1.76, 4.99.1.4
  uroporphyrinogen III + 2 S-adenosyl-L-methionine = precorrin-2 + 2 S-adenosyl-L-homocysteine + H(+) [RHEA:32459]
  precorrin-2 + NAD(+) = sirohydrochlorin + NADH + 2 H(+) [RHEA:15613]
  siroheme + 2 H(+) = sirohydrochlorin + Fe(2+) [RHEA:24360]
  Evidence for the pathway: by sequence model
Step 1 of 1: Siroheme synthase 2, gene cysG2 (AHA_3568), UniProt A0KP37, EC 2.1.1.107, 1.3.1.76, 4.99.1.4
  uroporphyrinogen III + 2 S-adenosyl-L-methionine = precorrin-2 + 2 S-adenosyl-L-homocysteine + H(+) [RHEA:32459]
  precorrin-2 + NAD(+) = sirohydrochlorin + NADH + 2 H(+) [RHEA:15613]
  siroheme + 2 H(+) = sirohydrochlorin + Fe(2+) [RHEA:24360]
  Evidence for the pathway: by sequence model
Step 1 of 1: Siroheme synthase 3, gene cysG3 (AHA_4121), UniProt A0KQJ4, EC 2.1.1.107, 1.3.1.76, 4.99.1.4
  uroporphyrinogen III + 2 S-adenosyl-L-methionine = precorrin-2 + 2 S-adenosyl-L-homocysteine + H(+) [RHEA:32459]
  precorrin-2 + NAD(+) = sirohydrochlorin + NADH + 2 H(+) [RHEA:15613]
  siroheme + 2 H(+) = sirohydrochlorin + Fe(2+) [RHEA:24360]
  Function: Multifunctional enzyme that catalyzes the SAM-dependent methylations of uroporphyrinogen III at position C-2 and C-7 to form precorrin-2 via precorrin-1. Then it catalyzes the NAD-dependent ring dehydrogenation of precorrin-2 to yield sirohydrochlorin. Finally, it catalyzes the ferrochelation of sirohydrochlorin to yield siroheme.
  Evidence for the pathway: by sequence model

Sub-pathway: sirohydrochlorin from precorrin-2
Step 1 of 1: Siroheme synthase 1, gene cysG1 (AHA_2578), UniProt A0KLD7, EC 2.1.1.107, 1.3.1.76, 4.99.1.4
  uroporphyrinogen III + 2 S-adenosyl-L-methionine = precorrin-2 + 2 S-adenosyl-L-homocysteine + H(+) [RHEA:32459]
  precorrin-2 + NAD(+) = sirohydrochlorin + NADH + 2 H(+) [RHEA:15613]
  siroheme + 2 H(+) = sirohydrochlorin + Fe(2+) [RHEA:24360]
  Function: Multifunctional enzyme that catalyzes the SAM-dependent methylations of uroporphyrinogen III at position C-2 and C-7 to form precorrin-2 via precorrin-1. Then it catalyzes the NAD-dependent ring dehydrogenation of precorrin-2 to yield sirohydrochlorin. Finally, it catalyzes the ferrochelation of sirohydrochlorin to yield siroheme.
  Evidence for the pathway: by sequence model
Step 1 of 1: Siroheme synthase 2, gene cysG2 (AHA_3568), UniProt A0KP37, EC 2.1.1.107, 1.3.1.76, 4.99.1.4
  uroporphyrinogen III + 2 S-adenosyl-L-methionine = precorrin-2 + 2 S-adenosyl-L-homocysteine + H(+) [RHEA:32459]
  precorrin-2 + NAD(+) = sirohydrochlorin + NADH + 2 H(+) [RHEA:15613]
  siroheme + 2 H(+) = sirohydrochlorin + Fe(2+) [RHEA:24360]
  Evidence for the pathway: by sequence model
Step 1 of 1: Siroheme synthase 3, gene cysG3 (AHA_4121), UniProt A0KQJ4, EC 2.1.1.107, 1.3.1.76, 4.99.1.4
  uroporphyrinogen III + 2 S-adenosyl-L-methionine = precorrin-2 + 2 S-adenosyl-L-homocysteine + H(+) [RHEA:32459]
  precorrin-2 + NAD(+) = sirohydrochlorin + NADH + 2 H(+) [RHEA:15613]
  siroheme + 2 H(+) = sirohydrochlorin + Fe(2+) [RHEA:24360]
  Evidence for the pathway: by sequence model

Sub-pathway: siroheme from sirohydrochlorin
Step 1 of 1: Siroheme synthase 1, gene cysG1 (AHA_2578), UniProt A0KLD7, EC 2.1.1.107, 1.3.1.76, 4.99.1.4
  uroporphyrinogen III + 2 S-adenosyl-L-methionine = precorrin-2 + 2 S-adenosyl-L-homocysteine + H(+) [RHEA:32459]
  precorrin-2 + NAD(+) = sirohydrochlorin + NADH + 2 H(+) [RHEA:15613]
  siroheme + 2 H(+) = sirohydrochlorin + Fe(2+) [RHEA:24360]
  Function: Multifunctional enzyme that catalyzes the SAM-dependent methylations of uroporphyrinogen III at position C-2 and C-7 to form precorrin-2 via precorrin-1. Then it catalyzes the NAD-dependent ring dehydrogenation of precorrin-2 to yield sirohydrochlorin. Finally, it catalyzes the ferrochelation of sirohydrochlorin to yield siroheme.
  Evidence for the pathway: by sequence model
Step 1 of 1: Siroheme synthase 2, gene cysG2 (AHA_3568), UniProt A0KP37, EC 2.1.1.107, 1.3.1.76, 4.99.1.4
  uroporphyrinogen III + 2 S-adenosyl-L-methionine = precorrin-2 + 2 S-adenosyl-L-homocysteine + H(+) [RHEA:32459]
  precorrin-2 + NAD(+) = sirohydrochlorin + NADH + 2 H(+) [RHEA:15613]
  siroheme + 2 H(+) = sirohydrochlorin + Fe(2+) [RHEA:24360]
  Function: Multifunctional enzyme that catalyzes the SAM-dependent methylations of uroporphyrinogen III at position C-2 and C-7 to form precorrin-2 via precorrin-1. Then it catalyzes the NAD-dependent ring dehydrogenation of precorrin-2 to yield sirohydrochlorin. Finally, it catalyzes the ferrochelation of sirohydrochlorin to yield siroheme.
  Evidence for the pathway: by sequence model
Step 1 of 1: Siroheme synthase 3, gene cysG3 (AHA_4121), UniProt A0KQJ4, EC 2.1.1.107, 1.3.1.76, 4.99.1.4
  uroporphyrinogen III + 2 S-adenosyl-L-methionine = precorrin-2 + 2 S-adenosyl-L-homocysteine + H(+) [RHEA:32459]
  precorrin-2 + NAD(+) = sirohydrochlorin + NADH + 2 H(+) [RHEA:15613]
  siroheme + 2 H(+) = sirohydrochlorin + Fe(2+) [RHEA:24360]
  Function: Multifunctional enzyme that catalyzes the SAM-dependent methylations of uroporphyrinogen III at position C-2 and C-7 to form precorrin-2 via precorrin-1. Then it catalyzes the NAD-dependent ring dehydrogenation of precorrin-2 to yield sirohydrochlorin. Finally, it catalyzes the ferrochelation of sirohydrochlorin to yield siroheme.
  Evidence for the pathway: by sequence model
